Mangifera indica extract
Mus musculus, Comparative Toxicogenomics Database, MeSH C501277

Mangifera indica extract results in decreased activity of protein:
- Mpo (PMID 15177302)

Mangifera indica extract results in decreased expression of protein:
- Tnf (PMID 15177302)

Interactions in context:
- Mangifera indica extract inhibits the reaction [[Lipopolysaccharides co-treated with IFNG protein] results in increased expression of CSF2 mRNA] (PMID 15222974)
- Mangifera indica extract inhibits the reaction [[Lipopolysaccharides co-treated with IFNG protein] results in increased abundance of Dinoprostone] (PMID 15177302, 16716910)
- Mangifera indica extract inhibits the reaction [[Lipopolysaccharides co-treated with IFNG protein] results in increased abundance of Leukotriene B4] (PMID 15177302)
- Mangifera indica extract inhibits the reaction [[Lipopolysaccharides co-treated with IFNG protein] results in increased abundance of Nitric Oxide] (PMID 15177305)
- Mangifera indica extract inhibits the reaction [[Lipopolysaccharides co-treated with IFNG protein] results in increased expression of IL1B mRNA] (PMID 15222974)
- Mangifera indica extract inhibits the reaction [[Lipopolysaccharides co-treated with IFNG protein] results in increased expression of NOS2 mRNA] (PMID 15222974)
- Mangifera indica extract inhibits the reaction [[Lipopolysaccharides co-treated with IFNG protein] results in increased expression of NOS2 protein] (PMID 15222974)
- Mangifera indica extract inhibits the reaction [[Lipopolysaccharides co-treated with IFNG protein] results in increased expression of PTGS2 mRNA] (PMID 15222974)
- Mangifera indica extract inhibits the reaction [[Lipopolysaccharides co-treated with IFNG protein] results in increased expression of PTGS2 protein] (PMID 15222974)
- Mangifera indica extract inhibits the reaction [[Lipopolysaccharides co-treated with IFNG protein] results in increased expression of TNF mRNA] (PMID 15222974)
- Mangifera indica extract inhibits the reaction [[Lipopolysaccharides co-treated with IFNG protein] results in increased expression of TNF protein] (PMID 15177305)
- Mangifera indica extract inhibits the reaction [[Lipopolysaccharides co-treated with IFNG protein] results in increased secretion of TNF protein] (PMID 15222974)
- Mangifera indica extract inhibits the reaction [Tetradecanoylphorbol Acetate results in increased activity of MPO protein] (PMID 16716910)
- Mangifera indica extract inhibits the reaction [Lipopolysaccharides results in increased expression of TNF mRNA] (PMID 15177305)
- Mangifera indica extract inhibits the reaction [Lipopolysaccharides results in increased expression of TNF protein] (PMID 15177305)
